Reaction catalysed:
- L-phenylalanine + H(+) = 2-phenylethylamine + CO2
Rhea reactions: L-phenylalanine + H(+) = 2-phenylethylamine + CO2 (RHEA:19717)
Cofactors recorded on its proteins: pyridoxal 5'-phosphate (1)

Swiss-Prot proteins (1 in 1 organisms):
- Psilocybe cubensis (Psychedelic mushroom) (Stropharia cubensis): PcncAAAD (A0A4P1LYB6)

This is EC 4.1.1.53, phenylalanine decarboxylase.
Other names: L-phenylalanine carboxy-lyase; L-phenylalanine decarboxylase
Class: Lyases (EC 4.-.-.-) > Carbon-carbon lyases (EC 4.1.-.-) > Carboxy-lyases (EC 4.1.1.-)
Comments:
- Also acts on tyrosine and other aromatic amino acids.
